# Keratocan (gene KERA, UniProt O60938, HMDBP02315, locus 12q22); also called KTN, Keratan sulfate proteoglycan keratocan

Organism: Homo sapiens
Type: enzyme
Location: Secreted; extracellular space; extracellular matrix
General function: Involved in protein binding
Specific function: May be important in developing and maintaining corneal transparency and for the structure of the stromal matrix
Domains: LRRNT (PF01462), LRR_1 (PF00560)

## Associated metabolites
Keratan

## Gene Ontology
Function: binding; protein binding

## References
PMID 15489334, PMID 16335952, PMID 10565548, PMID 10802664, PMID 11683372, PMID 11726611